Organism: Homo sapiens

Regulation collected from pathway and interaction resources:
1. CREB1 (Cyclic AMP-responsive element-binding protein 1) activates [this gene product] [SPIKE; PMID 20864035]
2. MYC (Myc proto-oncogene protein) inhibits [this gene product] [SPIKE; PMID 17093053]
3. AR (Androgen receptor) regulates transcription of [this gene product] [HTRIdb; PMID 20610535]
4. NR3C1 (Glucocorticoid receptor) induces transcription of [this gene product] [ExTRI, NTNU.Curated; PMID 21222652]
5. SMARCA4 (SWI/SNF-related matrix-associated actin-dependent regulator of chromatin subfamily A member 4) regulates transcription of [this gene product] [PAZAR; PMID 19505939]
6. STAT6 (Signal transducer and activator of transcription 6) regulates transcription of [this gene product] [PAZAR; PMID 21828071]
7. hsa-miR-92a-1-5p targets the mRNA of [this gene product] [miRTarBase; PMID 35734423]
8. Small molecules without a cited paper, each acts on [this gene product]: 2733335 [CancerDrugsDB]
9. Binding partners, no direction known: ARL13B [HuRI, IntAct; PMID 32296183]

Intercellular roles and location: cell surface, intracellular, plasma membrane, receptor, transmembrane, transporter

Target: SLC2A5
Identifier: P22732
Protein name: Solute carrier family 2, facilitated glucose transporter member 5